Sodium starch glycolate (JP18/NF)
KEGG drug D05874
Also called: Sodium carboxymethylstarch; Explotab (TN)

[Efficacy]
  Pharmaceutic aid (tablet excipient)

[Classification]
  Drugs listed in the Japanese Pharmacopoeia > Chemicals

[Cross-references]
  CAS: 9063-38-1
  PubChem: 47207535
  NIKKAJI: J203.746G
